Succinyl-CoA synthetase
Organism: Escherichia coli K-12
Complex Portal accession: CPX-1092
Assembly: Heterotetramer

Succinyl-CoA synthetase functions in the citric acid cycle (TCA), coupling the hydrolysis of succinyl-CoA to the synthesis of either ATP or GTP and thus represents the only step of substrate-level phosphorylation in the TCA. It catalyzes the reversible interchange of purine nucleoside diphosphate, succinyl-CoA and phosphate with purine nucleoside triphosphate, succinate, and CoA via a phosphorylated histidine intermediate.

Properties: The alpha subunit (sucC) of the enzyme binds the substrates CoA and phosphate. The beta subunit provides nucleotide specificity of the enzyme and binds the substrate succinate. During catalysis the histidine residue of alpha subunit (His-246) is transiently phosphorylated.

Gene Ontology: tricarboxylic acid cycle (GO:0006099); ATP binding (GO:0005524); succinate-CoA ligase (ADP-forming) activity (GO:0004775); succinate-CoA ligase complex (ADP-forming) (GO:0009361)

Components:
1. magnesium(2+) (CHEBI:18420), 2 copies
2. sucC (Succinate--CoA ligase [ADP-forming] subunit beta, UniProt P0A836), 2 copies
3. sucD (Succinate--CoA ligase [ADP-forming] subunit alpha, UniProt P0AGE9), 2 copies

EC: 6.2.1.5
Rhea reactions: RHEA:17661, RHEA:22120
PDB structures: 1scu, 1jll, 1jkj, 2nua, 2nu6, 2nu8, 2nu7, 2nu9, 2scu, 1cqi, 1cqj
Evidence: physical interaction evidence used in manual assertion (ECO:0000353); intact:EBI-1770945
References: PMID 9917402, PMID 10625475